Text mining of the figure suggests these Homo sapiens genes: ACD, COMT, CAD

Caption: Metabolic map of phenolic and glucosinolate metabolism in the primary inflorescence stems of the wild type, ccr1-6, and ccr1-6 ProSNBE:CCR1 lines. The green highlighted part of the pathway is considered to be the major route for lignin biosynthesis. The gray highlighted part depicts glucosinolate biosynthesis. Dashed arrows represent suggested pathways. Metabolites were classified into one of eight specific groups, based on their abundance in the wild type, ccr1-6, and ccr1-6 ProSNBE:CCR1 ( and ; Supplemental Table S3). In each group, different metabolite classes are represented (). In the pathway, these different metabolite classes are indicated by round-angled boxes. Per metabolite class, the respective group(s) containing this specific class is (are) indicated, accompanied by heat maps. These heat maps represent the average peak intensities of all characterized metabolites belonging to a specific group for the wild type (first block), ccr1-6 (second block), and ccr1-6 ProSNBE:CCR1 (third block), indicated by a range from blue (lowest values) to red (highest values; see key at bottom). The red number indicates the number of metabolites belonging to this group in a specific metabolic class. Terms not defined in the text are as follows: F5H, FERULATE 5-HYDROXYLASE; COMT, CAFFEIC ACID O-METHYLTRANSFERASE; CAD, CINNAMYL ALCOHOL DEHYDROGENASE; HCALH, HYDROXYCINNAMALDEHYDE DEHYDROGENASE (; ). C3H/C4H?: Interaction between C3H and C4H has been shown for both Arabidopsis and poplar, but activity of the C3H/C4H heterodimer for the conversion of p-coumaric acid to caffeic acid has only been shown for poplar (; ).
Paper: Vessel-Specific Reintroduction of CINNAMOYL-COA REDUCTASE1 (CCR1) in Dwarfed ccr1 Mutants Restores Vessel and Xylary Fiber Integrity and Increases Biomass. Barbara De Meester, et al. Plant Physiol. 2018 Jan;176(1):611-633. PMC5761799, F8
Pathway figure: Metabolic map of phenolic and glucosinolate metabolism in the primary inflorescence stems of the wild type, ccr1-6, and ccr1-6 ProSNBE:CCR1 lines
